Trpc2: innate immunity interactions
Curated in InnateDB. Organism: Mus musculus.

Trpc2 physically associates with Trpc2 (physical association). fluorescent resonance energy transfer, PMID 12032305; anti tag coimmunoprecipitation, epithelial cell, embryonic kidney cell line, PMID 12032305